MNXR133487: aldose reductase

Reaction: NADH (MNXM10) + H(+) (MNXM1) + L-lyxose (MNXM6309) = L-arabinitol (MNXM740330) + NAD(+) (MNXM8)
Mass and charge balanced.
Compounds:
- NADH (MNXM10; chebi:57945), C21H27N7O14P2, charge -2, SMILES NC(=O)C1=CN([C@@H]2O[C@H](COP(=O)([O-])OP(=O)([O-])OC[C@H]3O[C@@H](N4C=NC5=C4N=CN=C5N)[C@H](O)[C@@H]3O)[C@@H](O)[C@H]2O)C=CC1
- H(+) (MNXM1; mnx:PROTON), H, charge 1, SMILES [H+]
- L-lyxose (MNXM6309; chebi:28480), C5H10O5, charge 0, SMILES O=C[C@H](O)[C@H](O)[C@@H](O)CO
- L-arabinitol (MNXM740330; chebi:18403), C5H12O5, charge 0, SMILES OC[C@H](O)C(O)[C@@H](O)CO
- NAD(+) (MNXM8; chebi:57540), C21H26N7O14P2, charge -1, SMILES NC(=O)C1=CC=C[N+]([C@@H]2O[C@H](COP(=O)([O-])OP(=O)([O-])OC[C@H]3O[C@@H](N4C=NC5=C4N=CN=C5N)[C@H](O)[C@@H]3O)[C@@H](O)[C@H]2O)=C1
EC numbers: 1.1.1.21 (aldose reductase)

The same reaction in each source database:
- SABIO-RK 7804: NADH + H+ + L-Lyxose = NAD+ + L-Arabitol
